Pathway figure: Evasion of the IFN‐I signaling pathway by HSV1
Paper: Characteristics of herpes simplex virus infection and pathogenesis suggest a strategy for vaccine development. Xingli Xu, et al. Rev Med Virol. 2019 Jul;29(4):e2054. PMC6771534, F2
Automatic matches of the figure's words to Homo sapiens gene names (unchecked): TLR2, TLR9, TLR3, CGAS, IRF3, TBK1
Automatic matches of the figure's words to Mus musculus gene names (unchecked): Gh, Tlr2, Tlr9, Tlr3, Cgas, Irf3, Tbk1

Caption: Evasion of the IFN‐I signaling pathway by HSV1. Cellular receptors or sensors, such as TLR‐2, TLR‐3, TLR‐9, and cGAS, recognize glycoproteins or double‐stranded DNA and trigger IFN‐I production through the transmission of a series of signals. Multiple steps in the IFN‐I signaling pathway can be targeted by HSV1 proteins. CBP, CREB‐binding protein; P, phosphate
